Organism: Streptococcus pneumoniae serotype 2 (strain D39 / NCTC 7466)

Sub-pathway: D-glyceraldehyde 3-phosphate and acetaldehyde from 2-deoxy-alpha-D-ribose 1-phosphate
Step 1 of 2: Phosphopentomutase, gene deoB (SPD_0724), UniProt Q04L81, EC 5.4.2.7
  2-deoxy-alpha-D-ribose 1-phosphate = 2-deoxy-D-ribose 5-phosphate [RHEA:27658]
  alpha-D-ribose 1-phosphate = D-ribose 5-phosphate [RHEA:18793]
  Cofactors: Mn(2+)
  Location: Cytoplasm
  Evidence for the pathway: by sequence model
Step 2 of 2: Deoxyribose-phosphate aldolase, gene deoC (SPD_0737), UniProt Q04L69, EC 4.1.2.4
  2-deoxy-D-ribose 5-phosphate = D-glyceraldehyde 3-phosphate + acetaldehyde [RHEA:12821]
  Location: Cytoplasm
  Function: Catalyzes a reversible aldol reaction between acetaldehyde and D-glyceraldehyde 3-phosphate to generate 2-deoxy-D-ribose 5-phosphate.
  Evidence for the pathway: by sequence model

Pathway: 2-deoxy-D-ribose 1-phosphate degradation (carbohydrate degradation) in Streptococcus pneumoniae serotype 2 (strain D39 / NCTC 7466).
